chromium hexavalent ion (part 3 of 8)
Homo sapiens, Comparative Toxicogenomics Database, MeSH C074702

- [zinc chromate results in increased abundance of chromium hexavalent ion] which results in decreased expression of DNPH1 mRNA (PMID 38479592)
- [zinc chromate results in increased abundance of chromium hexavalent ion] which results in decreased expression of DPM2 mRNA (PMID 38479592)
- [zinc chromate results in increased abundance of chromium hexavalent ion] which results in increased expression of DPP4 mRNA (PMID 38479592)
- [zinc chromate results in increased abundance of chromium hexavalent ion] which results in decreased expression of DSN1 mRNA (PMID 38479592)
- [zinc chromate results in increased abundance of chromium hexavalent ion] which results in decreased expression of DTL mRNA (PMID 38479592)
- [zinc chromate results in increased abundance of chromium hexavalent ion] which results in decreased expression of DTNBP1 mRNA (PMID 38479592)
- [zinc chromate results in increased abundance of chromium hexavalent ion] which results in decreased expression of DTYMK mRNA (PMID 38479592)
- [zinc chromate results in increased abundance of chromium hexavalent ion] which results in increased expression of DUSP10 mRNA (PMID 38479592)
- [zinc chromate results in increased abundance of chromium hexavalent ion] which results in increased expression of DUSP11 mRNA (PMID 38479592)
- [zinc chromate results in increased abundance of chromium hexavalent ion] which results in decreased expression of DUSP23 mRNA (PMID 38479592)
- [zinc chromate results in increased abundance of chromium hexavalent ion] which results in increased expression of DUSP4 mRNA (PMID 38479592)
- [zinc chromate results in increased abundance of chromium hexavalent ion] which results in increased expression of DUSP6 mRNA (PMID 38479592)
- [zinc chromate results in increased abundance of chromium hexavalent ion] which results in increased expression of DYRK3 mRNA (PMID 38479592)
- E2F1 affects the reaction [[zinc chromate results in increased abundance of chromium hexavalent ion] which affects the localization of RAD51 protein] (PMID 33677506)
- [zinc chromate results in increased abundance of chromium hexavalent ion] which results in decreased expression of E2F1 mRNA (PMID 33677506, 38479592)
- [zinc chromate results in increased abundance of chromium hexavalent ion] which results in decreased expression of E2F1 protein (PMID 33677506)
- [zinc chromate results in increased abundance of chromium hexavalent ion] which results in decreased expression of E2F2 mRNA (PMID 38479592)
- [zinc chromate results in increased abundance of chromium hexavalent ion] which results in decreased expression of E2F8 mRNA (PMID 38479592)
- [zinc chromate results in increased abundance of chromium hexavalent ion] which results in increased expression of EAF1 mRNA (PMID 38479592)
- [zinc chromate results in increased abundance of chromium hexavalent ion] which results in increased expression of EAPP mRNA (PMID 38479592)
- [zinc chromate results in increased abundance of chromium hexavalent ion] which results in decreased expression of ECI1 mRNA (PMID 38479592)
- [zinc chromate results in increased abundance of chromium hexavalent ion] which results in increased expression of EDA2R mRNA (PMID 38479592)
- [zinc chromate results in increased abundance of chromium hexavalent ion] which results in increased expression of EEF1A1 mRNA (PMID 38479592)
- [zinc chromate results in increased abundance of chromium hexavalent ion] which results in decreased expression of EFNB3 mRNA (PMID 38479592)
- [zinc chromate results in increased abundance of chromium hexavalent ion] which results in decreased expression of EGR1 mRNA (PMID 38479592)
- [zinc chromate results in increased abundance of chromium hexavalent ion] which results in increased expression of EHF mRNA (PMID 38479592)
- [zinc chromate results in increased abundance of chromium hexavalent ion] which results in increased expression of EIF4A2 mRNA (PMID 38479592)
- [zinc chromate results in increased abundance of chromium hexavalent ion] which results in decreased expression of EIPR1 mRNA (PMID 38479592)
- [zinc chromate results in increased abundance of chromium hexavalent ion] which results in decreased expression of ELN mRNA (PMID 38479592)
- [zinc chromate results in increased abundance of chromium hexavalent ion] which results in decreased expression of ELP6 mRNA (PMID 38479592)
- [zinc chromate results in increased abundance of chromium hexavalent ion] which results in increased expression of EMC3 mRNA (PMID 38479592)
- [zinc chromate results in increased abundance of chromium hexavalent ion] which results in increased expression of EMC7 mRNA (PMID 38479592)
- [zinc chromate results in increased abundance of chromium hexavalent ion] which results in decreased expression of EML3 mRNA (PMID 38479592)
- [zinc chromate results in increased abundance of chromium hexavalent ion] which affects the expression of EPB41L3 mRNA (PMID 38479592)
- [zinc chromate results in increased abundance of chromium hexavalent ion] which results in increased expression of EPHX4 mRNA (PMID 38479592)
- [zinc chromate results in increased abundance of chromium hexavalent ion] which results in decreased expression of EPOP mRNA (PMID 38479592)
- [zinc chromate results in increased abundance of chromium hexavalent ion] which results in decreased expression of ERCC2 mRNA (PMID 38479592)
- [zinc chromate results in increased abundance of chromium hexavalent ion] which results in increased expression of EREG mRNA (PMID 38479592)
- [zinc chromate results in increased abundance of chromium hexavalent ion] which results in increased expression of ERO1A mRNA (PMID 38479592)
- [zinc chromate results in increased abundance of chromium hexavalent ion] which results in increased expression of ESCO1 mRNA (PMID 38479592)
- [zinc chromate results in increased abundance of chromium hexavalent ion] which results in increased expression of ESM1 mRNA (PMID 38479592)
- [zinc chromate results in increased abundance of chromium hexavalent ion] which results in decreased expression of ESPL1 mRNA (PMID 38479592)
- [zinc chromate results in increased abundance of chromium hexavalent ion] which results in increased expression of ETV3 mRNA (PMID 38479592)
- [zinc chromate results in increased abundance of chromium hexavalent ion] which results in decreased expression of EXO1 mRNA (PMID 38479592)
- [zinc chromate results in increased abundance of chromium hexavalent ion] which results in decreased expression of EXOSC4 mRNA (PMID 38479592)
- [zinc chromate results in increased abundance of chromium hexavalent ion] which results in decreased expression of EXOSC6 mRNA (PMID 38479592)
- [zinc chromate results in increased abundance of chromium hexavalent ion] which results in decreased expression of EYA2 mRNA (PMID 38479592)
- [zinc chromate results in increased abundance of chromium hexavalent ion] which results in decreased expression of EZH2 mRNA (PMID 38479592)
- [zinc chromate results in increased abundance of chromium hexavalent ion] which results in decreased expression of EZR mRNA (PMID 38479592)
- [zinc chromate results in increased abundance of chromium hexavalent ion] which results in increased expression of F11-AS1 mRNA (PMID 38479592)
- [zinc chromate results in increased abundance of chromium hexavalent ion] which results in decreased expression of F2RL3 mRNA (PMID 38479592)
- [zinc chromate results in increased abundance of chromium hexavalent ion] which results in decreased expression of FAAP100 mRNA (PMID 38479592)
- [zinc chromate results in increased abundance of chromium hexavalent ion] which results in decreased expression of FABP5 mRNA (PMID 38479592)
- [zinc chromate results in increased abundance of chromium hexavalent ion] which results in decreased expression of FAF1 mRNA (PMID 38479592)
- [zinc chromate results in increased abundance of chromium hexavalent ion] which results in decreased expression of FAM110A mRNA (PMID 38479592)
- [zinc chromate results in increased abundance of chromium hexavalent ion] which results in decreased expression of FAM111B mRNA (PMID 38479592)
- [zinc chromate results in increased abundance of chromium hexavalent ion] which results in decreased expression of FAM156A mRNA (PMID 38479592)
- [zinc chromate results in increased abundance of chromium hexavalent ion] which results in decreased expression of FAM162B mRNA (PMID 38479592)
- [zinc chromate results in increased abundance of chromium hexavalent ion] which results in increased expression of FAM43A mRNA (PMID 38479592)
- [zinc chromate results in increased abundance of chromium hexavalent ion] which results in decreased expression of FAM53A mRNA (PMID 38479592)
- [zinc chromate results in increased abundance of chromium hexavalent ion] which results in decreased expression of FAM83D mRNA (PMID 38479592)
- [zinc chromate results in increased abundance of chromium hexavalent ion] which results in increased expression of FAM8A1 mRNA (PMID 38479592)
- FANCA protein results in increased susceptibility to chromium hexavalent ion (PMID 12426130)
- [zinc chromate results in increased abundance of chromium hexavalent ion] which results in decreased expression of FANCA mRNA (PMID 38479592)
- chromium hexavalent ion results in increased ubiquitination of and results in increased activity of FANCD2 protein (PMID 16893675)
- [zinc chromate results in increased abundance of chromium hexavalent ion] which results in decreased expression of FANCE mRNA (PMID 38479592)
- [zinc chromate results in increased abundance of chromium hexavalent ion] which results in decreased expression of FANCG mRNA (PMID 38479592)
- [zinc chromate results in increased abundance of chromium hexavalent ion] which results in increased expression of FAT4 mRNA (PMID 38479592)
- [zinc chromate results in increased abundance of chromium hexavalent ion] which results in decreased expression of FBL mRNA (PMID 38479592)
- [zinc chromate results in increased abundance of chromium hexavalent ion] which results in decreased expression of FBN2 mRNA (PMID 38479592)
- [zinc chromate results in increased abundance of chromium hexavalent ion] which results in decreased expression of FBXL9P mRNA (PMID 38479592)
- [zinc chromate results in increased abundance of chromium hexavalent ion] which results in decreased expression of FBXO27 mRNA (PMID 38479592)
- [zinc chromate results in increased abundance of chromium hexavalent ion] which results in increased expression of FBXO32 mRNA (PMID 38479592)
- [Nocodazole co-treated with chromium hexavalent ion] results in decreased expression of FBXO5 protein (PMID 21670593)
- [zinc chromate results in increased abundance of chromium hexavalent ion] which results in increased expression of FDXR mRNA (PMID 38479592)
- [zinc chromate results in increased abundance of chromium hexavalent ion] which results in increased expression of FEM1C mRNA (PMID 38479592)
- [zinc chromate results in increased abundance of chromium hexavalent ion] which results in increased expression of FER1L4 mRNA (PMID 38479592)
- [zinc chromate results in increased abundance of chromium hexavalent ion] which results in decreased expression of FGFRL1 mRNA (PMID 38479592)
- [zinc chromate results in increased abundance of chromium hexavalent ion] which results in decreased expression of FKBP5 mRNA (PMID 38479592)
- [zinc chromate results in increased abundance of chromium hexavalent ion] which results in increased expression of FNDC3A mRNA (PMID 38479592)
- [zinc chromate results in increased abundance of chromium hexavalent ion] which results in decreased expression of FOXC2 mRNA (PMID 38479592)
- [zinc chromate results in increased abundance of chromium hexavalent ion] which results in decreased expression of FOXE1 mRNA (PMID 38479592)
- [zinc chromate results in increased abundance of chromium hexavalent ion] which results in decreased expression of FOXM1 mRNA (PMID 38479592)
- [zinc chromate results in increased abundance of chromium hexavalent ion] which results in decreased expression of FOXRED2 mRNA (PMID 38479592)
- [zinc chromate results in increased abundance of chromium hexavalent ion] which results in increased expression of FRG1 mRNA (PMID 38479592)
- [zinc chromate results in increased abundance of chromium hexavalent ion] which results in increased expression of FTH1 mRNA (PMID 38479592)
- [zinc chromate results in increased abundance of chromium hexavalent ion] which results in increased expression of FTL mRNA (PMID 38479592)
- [zinc chromate results in increased abundance of chromium hexavalent ion] which results in increased expression of FUCA1 mRNA (PMID 38479592)
- Acetylcysteine inhibits the reaction [chromium hexavalent ion results in increased activity of FYN protein] (PMID 12902192)
- [chromium hexavalent ion results in increased activity of FYN protein] which results in increased activity of STAT1 protein (PMID 19994902)
- FYN protein promotes the reaction [chromium hexavalent ion results in increased expression of IRF7 mRNA] (PMID 19994902)
- FYN protein promotes the reaction [chromium hexavalent ion results in increased phosphorylation of STAT1 protein] (PMID 19994902)
- [zinc chromate results in increased abundance of chromium hexavalent ion] which results in decreased expression of FZD2 mRNA (PMID 38479592)
- [zinc chromate results in increased abundance of chromium hexavalent ion] which results in increased expression of GADD45A mRNA (PMID 38479592)
- [zinc chromate results in increased abundance of chromium hexavalent ion] which results in decreased expression of GALE mRNA (PMID 38479592)
- [zinc chromate results in increased abundance of chromium hexavalent ion] which results in decreased expression of GALK1 mRNA (PMID 38479592)
- [zinc chromate results in increased abundance of chromium hexavalent ion] which results in decreased expression of GALNT18 mRNA (PMID 38479592)
- [zinc chromate results in increased abundance of chromium hexavalent ion] which results in increased expression of GAS5 mRNA (PMID 38479592)
- [zinc chromate results in increased abundance of chromium hexavalent ion] which results in decreased expression of GAS6 mRNA (PMID 38479592)
- [zinc chromate results in increased abundance of chromium hexavalent ion] which results in increased expression of GDF15 mRNA (PMID 38479592)
- [zinc chromate results in increased abundance of chromium hexavalent ion] which results in increased expression of GDNF mRNA (PMID 38479592)
- [zinc chromate results in increased abundance of chromium hexavalent ion] which results in increased expression of GDPD3 mRNA (PMID 38479592)
- [zinc chromate results in increased abundance of chromium hexavalent ion] which results in increased expression of GHITM mRNA (PMID 38479592)
- [zinc chromate results in increased abundance of chromium hexavalent ion] which results in decreased expression of GINS1 mRNA (PMID 38479592)
- [zinc chromate results in increased abundance of chromium hexavalent ion] which results in decreased expression of GJC1 mRNA (PMID 38479592)
- [zinc chromate results in increased abundance of chromium hexavalent ion] which results in increased expression of GLYATL1 mRNA (PMID 38479592)
- [zinc chromate results in increased abundance of chromium hexavalent ion] which results in decreased expression of GMDS mRNA (PMID 38479592)
- [Nocodazole co-treated with chromium hexavalent ion] results in increased ubiquitination of GMNN protein (PMID 21670593)
- [zinc chromate results in increased abundance of chromium hexavalent ion] which results in decreased expression of GMNN mRNA (PMID 38479592)
- [zinc chromate results in increased abundance of chromium hexavalent ion] which results in decreased expression of GNAO1 mRNA (PMID 38479592)
- [zinc chromate results in increased abundance of chromium hexavalent ion] which results in increased expression of GNG11 mRNA (PMID 38479592)
- [zinc chromate results in increased abundance of chromium hexavalent ion] which results in decreased expression of GNL1 mRNA (PMID 38479592)
- [zinc chromate results in increased abundance of chromium hexavalent ion] which results in increased expression of GOLGA7 mRNA (PMID 38479592)
- [zinc chromate results in increased abundance of chromium hexavalent ion] which results in increased expression of GOLGB1 mRNA (PMID 38479592)
- [zinc chromate results in increased abundance of chromium hexavalent ion] which results in increased expression of GPNMB mRNA (PMID 38479592)
- [zinc chromate results in increased abundance of chromium hexavalent ion] which results in decreased expression of GPRIN1 mRNA (PMID 38479592)
- [zinc chromate results in increased abundance of chromium hexavalent ion] which results in decreased expression of GPSM1 mRNA (PMID 38479592)
- chromium hexavalent ion results in decreased expression of and results in decreased activity of GPX1 protein (PMID 29069462)
- [zinc chromate results in increased abundance of chromium hexavalent ion] which results in increased expression of GRIN2A mRNA (PMID 38479592)
- GSR protein results in increased susceptibility to chromium hexavalent ion (PMID 10574974)
- [zinc chromate results in increased abundance of chromium hexavalent ion] which results in increased expression of GTF2B mRNA (PMID 38479592)
- [zinc chromate results in increased abundance of chromium hexavalent ion] which results in decreased expression of GTPBP6 mRNA (PMID 38479592)
- [zinc chromate results in increased abundance of chromium hexavalent ion] which results in decreased expression of GTSE1 mRNA (PMID 38479592)
- [zinc chromate results in increased abundance of chromium hexavalent ion] which results in decreased expression of GYG2 mRNA (PMID 38479592)
- [zinc chromate results in increased abundance of chromium hexavalent ion] which results in decreased expression of H1-10 mRNA (PMID 38479592)
- [zinc chromate results in increased abundance of chromium hexavalent ion] which results in increased expression of H2AC6 mRNA (PMID 38479592)
- [zinc chromate results in increased abundance of chromium hexavalent ion] which results in decreased expression of H2AX mRNA (PMID 38479592)
- [zinc chromate results in increased abundance of chromium hexavalent ion] which results in decreased expression of H2AZ1 mRNA (PMID 38479592)
- [zinc chromate results in increased abundance of chromium hexavalent ion] which results in increased expression of H2BC21 mRNA (PMID 38479592)
- [zinc chromate results in increased abundance of chromium hexavalent ion] which results in decreased expression of H6PD mRNA (PMID 38479592)
- [zinc chromate results in increased abundance of chromium hexavalent ion] which results in increased expression of HAGHL mRNA (PMID 38479592)
- [zinc chromate results in increased abundance of chromium hexavalent ion] which results in increased expression of HAPSTR1 mRNA (PMID 38479592)
- [zinc chromate results in increased abundance of chromium hexavalent ion] which results in decreased expression of HASPIN mRNA (PMID 38479592)
- [zinc chromate results in increased abundance of chromium hexavalent ion] which results in decreased expression of HAUS5 mRNA (PMID 38479592)
- [zinc chromate results in increased abundance of chromium hexavalent ion] which results in decreased expression of HAUS8 mRNA (PMID 38479592)
- [zinc chromate results in increased abundance of chromium hexavalent ion] which results in increased expression of HECA mRNA (PMID 38479592)
- [zinc chromate results in increased abundance of chromium hexavalent ion] which results in decreased expression of HEMK1 mRNA (PMID 38479592)
- [zinc chromate results in increased abundance of chromium hexavalent ion] which results in decreased expression of HES4 mRNA (PMID 38479592)
- Ascorbic Acid inhibits the reaction [chromium hexavalent ion results in increased stability of HIF1A protein] (PMID 17382205)
- [chromium hexavalent ion co-treated with nickel sulfate] results in increased expression of HIF1A protein (PMID 17382205)
- chromium hexavalent ion inhibits the reaction [Nickel results in increased stability of and results in increased expression of HIF1A protein] (PMID 19403854)
- chromium hexavalent ion results in increased expression of and affects the localization of HIF1A protein (PMID 17382205)
- Luteolin inhibits the reaction [chromium hexavalent ion results in increased expression of HIF1A mRNA] (PMID 25448439)
- Luteolin inhibits the reaction [chromium hexavalent ion results in increased expression of HIF1A protein] (PMID 25448439)
- MIR143 inhibits the reaction [chromium hexavalent ion results in increased expression of HIF1A protein] (PMID 23748240)
- [sodium bichromate results in decreased susceptibility to chromium hexavalent ion] which results in increased expression of HIF1A mRNA (PMID 31152816)
- [sodium bichromate results in decreased susceptibility to chromium hexavalent ion] which results in increased expression of HIF1A protein (PMID 31152816)
- STAT1 protein affects the reaction [chromium hexavalent ion inhibits the reaction [Nickel results in increased stability of and results in increased expression of HIF1A protein]] (PMID 19403854)
- [zinc chromate results in increased abundance of chromium hexavalent ion] which results in increased expression of HINT3 mRNA (PMID 38479592)
- [zinc chromate results in increased abundance of chromium hexavalent ion] which results in decreased expression of HJURP mRNA (PMID 38479592)
- [zinc chromate results in increased abundance of chromium hexavalent ion] which results in decreased expression of HLA-DPB1 mRNA (PMID 38479592)
- Decitabine promotes the reaction [chromium hexavalent ion results in increased expression of HLCS protein] (PMID 21641978)
- trichostatin A inhibits the reaction [chromium hexavalent ion results in increased expression of HLCS protein] (PMID 21641978)
- [zinc chromate results in increased abundance of chromium hexavalent ion] which results in decreased expression of HMBS mRNA (PMID 38479592)
- HMGA2 protein affects the reaction [chromium hexavalent ion results in decreased expression of MPC1 protein] (PMID 38992767)
- HMGA2 protein promotes the reaction [chromium hexavalent ion results in increased expression of PINK1 protein] (PMID 32866567)
- HMGA2 protein promotes the reaction [chromium hexavalent ion results in increased expression of PRKN protein] (PMID 32866567)
- [zinc chromate results in increased abundance of chromium hexavalent ion] which results in decreased expression of HMGB1 mRNA (PMID 38479592)
- [zinc chromate results in increased abundance of chromium hexavalent ion] which results in decreased expression of HMGB2 mRNA (PMID 38479592)
- [zinc chromate results in increased abundance of chromium hexavalent ion] which results in decreased expression of HMGN2 mRNA (PMID 38479592)
- [zinc chromate results in increased abundance of chromium hexavalent ion] which results in increased expression of HMGN5 mRNA (PMID 38479592)
- [zinc chromate results in increased abundance of chromium hexavalent ion] which results in decreased expression of HMMR mRNA (PMID 38479592)
- [zinc chromate results in increased abundance of chromium hexavalent ion] which results in increased expression of HMOX1 mRNA (PMID 38479592)
- [zinc chromate results in increased abundance of chromium hexavalent ion] which results in decreased expression of HNRNPA0 mRNA (PMID 38479592)
- [zinc chromate results in increased abundance of chromium hexavalent ion] which results in decreased expression of HNRNPAB mRNA (PMID 38479592)
- [zinc chromate results in increased abundance of chromium hexavalent ion] which results in decreased expression of HNRNPD mRNA (PMID 38479592)
- [zinc chromate results in increased abundance of chromium hexavalent ion] which results in increased expression of HPX mRNA (PMID 38479592)
- HRAS protein promotes the reaction [[sodium bichromate results in increased abundance of chromium hexavalent ion] which results in increased abundance of Hydroxyl Radical] (PMID 14971653)
- HRAS protein promotes the reaction [[sodium bichromate results in increased abundance of chromium hexavalent ion] which results in increased activity of TP53 protein] (PMID 14971653)
- HRAS protein results in increased susceptibility to [sodium bichromate results in increased abundance of chromium hexavalent ion] (PMID 14971653)
- Oxygen deficiency inhibits the reaction [HRAS protein promotes the reaction [[sodium bichromate results in increased abundance of chromium hexavalent ion] which results in increased abundance of Hydroxyl Radical]] (PMID 14971653)
- [zinc chromate results in increased abundance of chromium hexavalent ion] which results in increased expression of HS1BP3 mRNA (PMID 38479592)
- [zinc chromate results in increased abundance of chromium hexavalent ion] which results in decreased expression of HS3ST3A1 mRNA (PMID 38479592)
- [zinc chromate results in increased abundance of chromium hexavalent ion] which results in increased expression of HSD17B2 mRNA (PMID 38479592)
- [zinc chromate results in increased abundance of chromium hexavalent ion] which results in decreased expression of HSD17B8 mRNA (PMID 38479592)
- 4-phenylbutyric acid inhibits the reaction [chromium hexavalent ion results in increased expression of HSPA5 protein] (PMID 38992767)
- [zinc chromate results in increased abundance of chromium hexavalent ion] which results in decreased expression of HSPA5 mRNA (PMID 38479592)
- [zinc chromate results in increased abundance of chromium hexavalent ion] which results in decreased expression of HSPB1 mRNA (PMID 38479592)
- [zinc chromate results in increased abundance of chromium hexavalent ion] which results in increased expression of HSPB8 mRNA (PMID 38479592)
- [zinc chromate results in increased abundance of chromium hexavalent ion] which results in increased expression of HTRA1 mRNA (PMID 38479592)
- [zinc chromate results in increased abundance of chromium hexavalent ion] which results in decreased expression of IDH2 mRNA (PMID 38479592)
- [zinc chromate results in increased abundance of chromium hexavalent ion] which results in decreased expression of IFI6 mRNA (PMID 38479592)
- IFNG protein results in decreased susceptibility to chromium hexavalent ion (PMID 19051261)
- [zinc chromate results in increased abundance of chromium hexavalent ion] which results in increased expression of IFNGR1 mRNA (PMID 38479592)
- [zinc chromate results in increased abundance of chromium hexavalent ion] which results in decreased expression of IFT22 mRNA (PMID 38479592)
- MIR143 inhibits the reaction [chromium hexavalent ion results in increased expression of IGF1R protein] (PMID 23748240)
- [zinc chromate results in increased abundance of chromium hexavalent ion] which results in increased expression of IGF2 mRNA (PMID 38479592)
- [zinc chromate results in increased abundance of chromium hexavalent ion] which results in decreased expression of IGFBP3 mRNA (PMID 38479592)
- [zinc chromate results in increased abundance of chromium hexavalent ion] which results in increased expression of IGFBP4 mRNA (PMID 38479592)
- Luteolin inhibits the reaction [chromium hexavalent ion results in increased secretion of IL1B protein] (PMID 25448439)
- [zinc chromate results in increased abundance of chromium hexavalent ion] which results in increased expression of IL1B mRNA (PMID 38479592)
- [zinc chromate results in increased abundance of chromium hexavalent ion] which results in decreased expression of IL24 mRNA (PMID 38479592)
